Reaction: dolichyl beta-D-glucosyl phosphate:D-Man-alpha-(1->2)-D-Man-alpha-(1->2)-D-Man-alpha-(1->3)-[D-Man-alpha-(1->2)-D-Man-alpha-(1->3)-[D-Man-alpha-(1->2)-D-Man-alpha-(1->6)]-D-Man-alpha-(1->6)]-D-Man-beta-(1->4)-D-GlcNAc-beta-(1->4)-D-GlcNAc-diphosphodolichol alpha-1,3-glucosyltransferase
KEGG reaction R06262

[Equation]
Dolichyl D-glucosyl phosphate + G00007 <=> Dolichyl phosphate + G10598

[Pathways]
N-Glycan biosynthesis (map00510)
Metabolic pathways (map01100)

[Modules]
N-glycan precursor biosynthesis (M00055)

[Enzymes]
dolichyl-P-Glc:Man9GlcNAc2-PP-dolichol alpha-1,3-glucosyltransferase (EC 2.4.1.267)

[Orthologs]
alpha-1,3-glucosyltransferase (ALG6, K03848): human ALG6; budding yeast ALG6; Arabidopsis AT5G38460

[Cross-references]
RHEA: 30638
